2-Fluoro-cis,cis-muconate (cpd15179) in ModelSEED biochemistry

formula C6H3FO4, charge -2, mass 158.0; SMILES O=C([O-])/C=C\C=C(\F)C(=O)[O-]; InChIKey PTYIDKBTGREHJW-HSFFGMMNSA-L

Synonyms: 2-fluoromuconate

KEGG C16475; MetaCyc CPD-10879

Formed in:
- O2 + 3-Fluorocatechol => 2 H+ + 2-Fluoro-cis,cis-muconate (rxn07902, EC 1.13.11.1)
Consumed in:
- H+ + 2-Fluoro-cis,cis-muconate <=> 5-Fluoromuconolactone (rxn07907, EC 5.5.1.7)